Ganglioside GM3(d18:0)
======================

SwissLipids class SLM:000758555.
Synonyms: N-acetyl-alpha-neuraminosyl-(2->3)-beta-D-galactosyl-(1->4)-beta-D-glucosyl-(1<->1')-ceramide(d18:0) (1-)
Parent class: Ganglioside GM3
Formula: C42H74N2O21R
SMILES: O([C@@H]1[C@H]([C@H](O[C@@H]2[C@H](O[C@@H](OC[C@@H]([C@@H](CCCCCCCCCCCCCCC)O)NC(=O)*)[C@@H]([C@H]2O)O)CO)O[C@@H]([C@@H]1O)CO)O)[C@]3(O[C@H]([C@@H]([C@H](C3)O)NC(C)=O)[C@@H]([C@@H](CO)O)O)C([O-])=O
ChEBI: CHEBI:141685
Lipid structures in the class: 85